Pathway: pentose and glucuronate interconversion
Organism: Escherichia coli O81 (strain ED1a)

Class: Carbohydrate metabolism

Member: Uronate isomerase, gene uxaC (ECED1_3759), UniProt B7N095, EC 5.3.1.12
  D-glucuronate = D-fructuronate [RHEA:13049]
  aldehydo-D-galacturonate = keto-D-tagaturonate [RHEA:27702]
  Evidence for the pathway: by sequence model
Member: Mannonate dehydratase, gene uxuA (ECED1_5204), UniProt B7MT80, EC 4.2.1.8
  D-mannonate = 2-dehydro-3-deoxy-D-gluconate + H2O [RHEA:20097]
  Cofactors: Fe(2+), Mn(2+)
  Evidence for the pathway: by sequence model
